Relations of Homo sapiens COPS2 in Comparative Toxicogenomics Database, through Pathway Commons
This database curates links between chemicals and genes. Its gene-to-gene pairs are inferred by rule, often only because both genes are linked to the same chemical, so the cited papers may not show a direct effect.

COPS2 has its expression controlled by FGF2 [PMID 37664457].
COPS2 has its state changed by OGA.
COPS2 is affected by Bisphenol B [PMID 34186270]; Lactic Acid [PMID 30851411]; Resveratrol [PMID 23557933]; aflatoxin M1 [PMID 30928695]; bisphenol F [PMID 34186270]; cobalt dichloride [PMID 19376846]; copper(II) sulfate [PMID 19549813]; coumestrol [PMID 19167446]; cyclosporin A [PMID 25562108]; dicrotophos [PMID 28302478]; disodium selenite [PMID 18175754]; enzyme inhibitor [PMID 23301498]; indirubin [PMID 15056799]; ivermectin [PMID 32959892]; kojic acid [PMID 16595896]; methylmercury chloride [PMID 28001369]; ozone [PMID 35430440]; phenobarbital [PMID 19159669, 23091169]; taurine [PMID 16579726]; tetrahydropalmatine [PMID 20109541]; valproic acid [PMID 29154799].